Organism: Homo sapiens

Steps (the source gives no order):

Reaction 1: Transport of glycoproteins with Man8 (or Man9) N-glycans to the Golgi
The LMAN1(also known as ERGIC-53)/MCFD2 complex recognizes Man8 and Man9 N-glycans released by the Calnexin/Calreticulin cycle and mediate their transport to the Golgi (Nyefeler B et al, 2003; Zhang B et al, 2003). Man8 glycan transfer is shown here.
Reaction: Glycoproteins with Man8 N-glycans [endoplasmic reticulum quality control compartment] -> Glycoproteins with Man8 N-glycans [Golgi lumen]
Catalyst: LMAN1:MCFD2 [ER to Golgi transport vesicle membrane], D-mannose binding
Where:
  Glycoproteins with Man8 N-glycans = any of unfolded protein:(GlcNAc)2 (Man)8b, unfolded protein:(GlcNAc)2 (Man)8a, unfolded protein:(GlcNAc)2 (Man)8c
  unfolded protein:(GlcNAc)2 (Man)8b = complex of unfolded protein, (GlcNAc)2 (Man)8b
  (GlcNAc)2 (Man)8b = N(4)-{alpha-D-Manp-(1->2)-alpha-D-Manp-(1->2)-alpha-D-Manp-(1->3)-[alpha-D-Manp-(1->3)-[alpha-D-Manp-(1->2)-alpha-D-Manp-(1->6)]-alpha-D-Manp-(1->6)]-beta-D-Manp-(1->4)-beta-D-GlcpNAc-(1->4)-beta-D-GlcpNAc}-Asn residue
  unfolded protein:(GlcNAc)2 (Man)8a = complex of unfolded protein, (GlcNAc)2 (Man)8a
  (GlcNAc)2 (Man)8a = N(4)-{alpha-D-Man-(1->2)-alpha-D-Man-(1->3)-[alpha-D-Man-(1->2)-alpha-D-Man-(1->3)-[alpha-D-Man-(1->2)-alpha-D-Man-(1->6)]-alpha-D-Man-(1->6)]-beta-D-Man-(1->4)-beta-D-GlcNAc-(1->4)-beta-D-GlcNAc}-Asn residue
  unfolded protein:(GlcNAc)2 (Man)8c = complex of unfolded protein, (GlcNAc)2 (Man)8c
  (GlcNAc)2 (Man)8c = N(4)-{alpha-D-Man-(1->2)-alpha-D-Man-(1->2)-alpha-D-Man-(1->3)-[alpha-D-Man-(1->6)-[alpha-D-Man-(1->2)-alpha-D-Man-(1->3)]-alpha-D-Man-(1->6)]-beta-D-Man-(1->4)-beta-D-GlcNAc-(1->4)-beta-D-GlcNAc}-Asn residue
  LMAN1:MCFD2 = complex of LMAN1, MCFD2
Evidence (PubMed): 12727195, 12717434
Follows, from another pathway: Trimming of the terminal mannose on the B branch; MAN1B1 hydrolyses 1,2-linked mannose (c branch); Trimming of the first mannose on the A branch

Reaction 2: Correctly folded glycoproteins translocate to the Golgi
Correctly folded proteins, after being released from the Calnexin/Calreticulin cycle, are translocated to the Golgi (Hauri H et al, 2000; Hauri HP et al, 2002; Molinari, 2007).
Reaction: (un)folded protein:(GlcNAc)2 (Man)9 [endoplasmic reticulum lumen] -> (un)folded protein:(GlcNAc)2 (Man)9 [Golgi lumen]
Where:
  (un)folded protein:(GlcNAc)2 (Man)9 = complex of unfolded protein, (GlcNAc)2 (Man)9
  (GlcNAc)2 (Man)9 = N-{alpha-Man-(1->3)-[alpha-Man-(1->2)-alpha-Man-(1->6)]-alpha-Man-(1->6)-[alpha-Man-(1->6)-[alpha-Man-(1->2)-alpha-Man-(1->2)]-alpha-Man-(1->3)]-beta-Man-(1->4)-beta-GlcnAc-(1->4)-beta-GlcNAc}-L-Asn residue
Evidence (PubMed): 10878245, 17510649, 12655775
Follows, from another pathway: Removal of the third glucose by glucosidase II and release from the chaperone

Members (sub-pathways included) (168): ACTR10, ACTR1A, ANK1, ANK2, ANK3, ANKRD28, ARCN1, AREG, ARF1, ARF3, ARF4, ARF5, ARFGAP1, ARFGAP2, ARFGAP3, B4GALT1, B4GALT2, B4GALT3, B4GALT4, B4GALT5, B4GALT6, BET1, BET1L, CAPZA1, CAPZA2, CAPZA3, CAPZB, CD55, CD59, CGA, CHST10, CHST8, CNIH1, CNIH2, CNIH3, COG1, COG2, COG3, COG4, COG5, COG6, COG7, COG8, COL7A1, COPA, COPB1, COPB2, COPE, COPG1, COPG2, COPZ1, COPZ2, CSNK1D, CTSC, CTSZ, DCTN1, DCTN2, DCTN3, DCTN4, DCTN5, DCTN6, DYNC1H1, DYNC1I1, DYNC1I2, DYNC1LI1, DYNC1LI2, DYNLL1, DYNLL2, F5, F8, FOLR1, FUCA1, FUT3, FUT8, GBF1, GOLGA2, GOLGB1, GORASP1, GOSR1, GOSR2, GRIA1, INS, KDELR1, KDELR2, KDELR3, LHB, LMAN1, LMAN1L, LMAN2, LMAN2L, MAN1A1, MAN1A2, MAN1C1, MAN2A1, MAN2A2, MANEA, MCFD2, MGAT1, MGAT2, MGAT3, MGAT4A, MGAT4B, MGAT4C, MGAT5, MIA2, MIA3, NAPA, NAPB, NAPG, NSF, PPP6C, PPP6R1, PPP6R3, PREB, RAB1A, RAB1B, SAR1B, SCFD1, SEC13, SEC16A, SEC16B, SEC22A, SEC22B, SEC22C, SEC23A, SEC23IP, SEC24A, SEC24B, SEC24C, SEC24D, SEC31A, SEC31B, SERPINA1, SPTA1, SPTAN1, SPTB, SPTBN1, SPTBN2, SPTBN4, SPTBN5, ST3GAL4, ST6GAL1, ST8SIA2, ST8SIA3, ST8SIA6, STX17, STX5, TBC1D20, TFG, TGFA, TMED10, TMED2, TMED3, TMED7, TMED9, TMEM115, TRAPPC1, TRAPPC10, TRAPPC2, TRAPPC2L, TRAPPC3, TRAPPC4, TRAPPC5, TRAPPC6A, TRAPPC6B, TRAPPC9, USO1, YKT6

Name of the pathway: Transport to the Golgi and subsequent modification
Reactome R-HSA-948021

Parent pathway: Asparagine N-linked glycosylation
Sub-pathways:
- ER to Golgi Anterograde Transport
- N-glycan antennae elongation in the medial/trans-Golgi
- N-glycan trimming and elongation in the cis-Golgi

At least two mechanisms of transport of proteins from the ER to the Golgi have been described. One is a general flow requiring no export signals (Wieland et al, 1987; Martinez-Menarguez et al, 1999). The other is mediated by LMAN1/MCFD2, mannose-binding lectins that recognize a glycan signal (Zhang B et al, 2003).
Evidence (PubMed): 10412983, 3594573, 12717434